MNXR178962: TRANS-RXNAVI-26732.ce.brachyexp.6G-KESTOTETRAOSE_6G-KESTOTETRAOSE

Reaction: H(+) [side 1] + ADP [side 1] + neokestose [side 1] + phosphate [side 1] = ATP [side 1] + neokestose [side 2] + H2O [side 1]
Mass and charge balanced. Transport between compartments.

The same reaction in each source database:
- ModelSEED rxn29742 (TRANS-RXNAVI-26732.ce.brachyexp.6G-KESTOTETRAOSE_6G-KESTOTETRAOSE): H2O [inside] + ATP [inside] + 6G-kestotriose [outside] = ADP [inside] + Phosphate [inside] + H+ [inside] + 6G-kestotriose [inside]
